Mepanipyrim
KEGG compound C10919

## Properties
Formula: C14H13N3
Exact mass: 223.1109
Mol weight: 223.2731

## Classification
Pesticides > Pesticides > Fungicides > Pyrimidine fungicides

## Cross-references
CAS: 110235-47-7
PubChem: 13102
ChEBI: 6751
NIKKAJI: J583.868A
